NPAS4 (neuronal PAS domain protein 4)
Homo sapiens, CollecTRI2

Regulator class: DNA-binding transcription factor
Content: signed links from curated resources and from text mining of abstracts (ExTRI2); counts in brackets are statements of an increase or a decrease

Activated targets (12):
- BAX (BCL2 associated X, apoptosis regulator): ExTRI2; PMID 17214977
- BDNF (brain derived neurotrophic factor): ExTRI2 (4 up, 0 down); PMID 23861074, 24201284, 31801086, 29556248, 24465693, 30231889, 22012473
- CRY1 (cryptochrome circadian regulator 1): ExTRI2 (3 up, 0 down); PMID 23598442
- DRD4 (dopamine receptor D4): ExTRI2; PMID 37379214
- FOS (Fos proto-oncogene, AP-1 transcription factor subunit): ExTRI2; PMID 23029555, 29227584
- GEM (GTP binding protein overexpressed in skeletal muscle): ExTRI2; PMID 36244569, 34349016
- HOMER1 (homer scaffold protein 1): ExTRI2 (3 up, 0 down); PMID 29222951
- IQSEC3 (IQ motif and Sec7 domain ArfGEF 3): ExTRI2; PMID 34289353
- NAMPT (nicotinamide phosphoribosyltransferase): ExTRI2; PMID 23598442
- NLRP6 (NLR family pyrin domain containing 6): ExTRI2 (2 up, 0 down); PMID 37176030
- PVALB (parvalbumin): ExTRI2; PMID 27993645, 29227584
- SYT10 (synaptotagmin 10): ExTRI2; PMID 26936998

Repressed targets (6):
- HIF1A (hypoxia inducible factor 1 subunit alpha): ExTRI2; PMID 29298418
- HIF3A (hypoxia inducible factor 3 subunit alpha): ExTRI2; PMID 34675183
- IL6 (interleukin 6): ExTRI2; PMID 26661154
- INS (insulin): NTNU Curated; PMID 23656887
- MCU (mitochondrial calcium uniporter): ExTRI2, NTNU Curated; PMID 23774321
- MDM2 (MDM2 proto-oncogene): ExTRI2 (0 up, 2 down); PMID 33411316, 25088421

Targets with no sign in the literature, given a positive sign by the database's default rules (7):
- DCX (doublecortin): ExTRI2; PMID 25088421
- RBFOX3 (RNA binding fox-1 homolog 3): ExTRI2; PMID 23172225
- SST (somatostatin): ExTRI2; PMID 34289353
- CDH5 (cadherin 5): ExTRI2; PMID 28082451
- RET (ret proto-oncogene): ExTRI2; PMID 20977903
- PLK2 (polo like kinase 2): ExTRI2; PMID 29429933
- CDK5 (cyclin dependent kinase 5): ExTRI2; PMID 23172225
